Regulon: HypR2 regulon
Species: Silicibacter pomeroyi DSS-3
Database: RegPrecise 3
Biological process: Proline and 4-hydrohyproline utilization
Effector: 4-hydroxyproline
Regulator family: GntR/Others
Regulator locus tag: SPOA0261
Regulog: HypR2 - Rhodobacterales
Regulator type: Transcription factor
Size: 8 genes in 2 operons
Method: comparative genomics reconstruction; positions are relative to the first gene's start codon

Regulated operons:
- hypH. Site: TTTTGGATACATTA at -64 (score 5.2). Genes: hypH (SPOA0260): Ketoglutarate semialdehyde dehydrogenase (EC 1.2.1.26) # hydroxy-L-proline-inducible.
- hypD-hypE-COG4663-COG3090-COG4664-hypO-hypR2. Sites: TTCTGTATCCAAAA at -172 (score 5); ATCTGTATCCGAAA at -38 (score 4.1). Genes: hypD (SPOA0267): 1-pyrroline-4-hydroxy-2-carboxylate deaminase (EC 3.5.4.22) # predicted; hypE (SPOA0266): Proline racemase /4-hydroxyproline epimerase (EC 5.1.1.8); COG4663 (SPOA0265): TRAP-type C4-dicarboxylate transport system, periplasmic component; COG3090 (SPOA0264): TRAP-type C4-dicarboxylate transport system, small permease component; COG4664 (SPOA0263): TRAP-type C4-dicarboxylate transport system, large permease component; hypO (SPOA0262): D-amino acid dehydrogenase (EC 1.4.99.1) family protein in hydroxy-L-proline catabolic cluster; hypR2 (SPOA0261): Predicted regulator for proline and hydrohyproline utilization, GntR family.
